MNXR137577: trehalose-dimycolate-synthesis

Reaction: trans-keto-1-trehalose-monomyclolate + alpha1-trehalose-monomyclolate = alpha,alpha-trehalose + trehalose-dimycolate--alpha-mycolate--methoxymycolate-tdm4
Not balanced or not checked.
Compounds:
- trans-keto-1-trehalose-monomyclolate (MNXM13141; seedM:cpd16984)
- alpha1-trehalose-monomyclolate (MNXM6168; seedM:cpd16901)
- alpha,alpha-trehalose (MNXM1364185; chebi:16551), C12H22O11, charge 0, SMILES OC[C@H]1O[C@H](O[C@H]2O[C@H](CO)[C@@H](O)[C@H](O)[C@H]2O)[C@H](O)[C@@H](O)[C@@H]1O
- trehalose-dimycolate--alpha-mycolate--methoxymycolate-tdm4 (MNXM7833; seedM:cpd16981)

The same reaction in each source database:
- ModelSEED rxn13536 (trehalose-dimycolate-synthesis; TDMS4): alpha1-trehalose-monomyclolate + trans-keto-1-trehalose-monomyclolate = TRHL + trehalose-dimycolate--alpha-mycolate--methoxymycolate-tdm4
